A KEGG ortholog group

Pathways
- Rap1 signaling pathway (map04015)

The ortholog described above: src kinase associated phosphoprotein 1
KEGG ortholog K17699
Symbol: SKAP1, SKAP55

Genes in model organisms
- Homo sapiens (human): SKAP1
- Mus musculus (house mouse): Skap1
- Rattus norvegicus (rat): Skap1
- Danio rerio (zebrafish): skap1

References
- Fujii Y et al. Targeting of MIST to Src-family kinases via SKAP55-SLAP-130 adaptor complex in mast cells. FEBS Lett 540:111-6 (2003) doi:10.1016/s0014-5793(03)00234-5
- Wang H and Rudd CE. SKAP-55, SKAP-55-related and ADAP adaptors modulate integrin-mediated immune-cell adhesion. Trends Cell Biol 18:486-93 (2008) doi:10.1016/j.tcb.2008.07.005
